MNXR123677: unspecific monooxygenase

Reaction: (S)-nicotine + a reduced flavin + O2 = an oxidized flavin + 2'-Hydroxynicotine + H2O
Not balanced or not checked.
Compounds:
- (S)-nicotine (MNXM727560; chebi:59806), C10H15N2, charge 1, SMILES C[NH+]1CCC[C@H]1C1=CN=CC=C1
- a reduced flavin (MNXM728238; chebi:62787), C12H11N4O2*, charge 0, SMILES [*]N1C2=CC(C)=C(C)C=C2NC2=C1NC(=O)NC2=O
- O2 (MNXM735438; chebi:15379), O2, charge 0, SMILES O=O
- an oxidized flavin (MNXM729100; chebi:60531), C12H8N4O2*, charge -1, SMILES [*]N1C2=CC(C)=C(C)C=C2N=C2C(=O)[N-]C(=O)N=C21
- 2'-Hydroxynicotine (MNXM9739; chebi:173488), C10H14N2O, charge 0, SMILES CN1CCC[C@@]1(O)C1=CC=CN=C1
- H2O (WATER; mnx:WATER), H2O, charge 0, SMILES [H]O[H]
EC numbers: 1.14.14.1 (unspecific monooxygenase)

The same reaction in each source database:
- MetaCyc RXN66-146: (S)-nicotine + a reduced [NADPH-hemoprotein reductase] + dioxygen => 2'-hydroxynicotine + an oxidized [NADPH-hemoprotein reductase] + H2O
